A KEGG ortholog group

## Pathways
* Phototransduction - fly (map04745)

## Functional classification
* KEGG Orthology (KO) > Brite Hierarchies > Protein families: signaling and cellular processes > G protein-coupled receptors
* G protein-coupled receptors > Rhodopsin family > Vision > Opsin

This ortholog is opsin Rh1.
KEGG ortholog K13802
Symbol: NINAE, Rh1

## Genes in model organisms
* Drosophila melanogaster (fruit fly): ninaE

## Cross-references
* GO: 0008020

## References
* Zuker CS et al. Isolation and structure of a rhodopsin gene from D. melanogaster. Cell 40:851-8 (1985) PMID:2580638
